High-affinity glutamine permease (GNP1, YDR508C, UniProt P48813)

Organism: Saccharomyces cerevisiae S288C
Location: Mitochondrion membrane; Multi-pass membrane protein
General function: Involved in transport
Specific function: High affinity transport of glutamine. Also transport Leu, Ser, Thr, Cys, Met and Asn

Metabolites:
L-Glutamine; L-Cysteine; L-Serine; L-Threonine; L-Asparagine; L-Methionine; L-Leucine; hydron

Gene Ontology:
Component: membrane part; intrinsic to membrane; integral to membrane; cell part; membrane
Function: transporter activity; transmembrane transporter activity; active transmembrane transporter activity; amine transmembrane transporter activity; amino acid transmembrane transporter activity
Process: amine transport; amino acid transport; transmembrane transport; establishment of localization; transport

References:
PMID 8660458, PMID 9169867, PMID 10467005, PMID 10654085, PMID 11875433, PMID 14562106, PMID 12872131, PMID 14576278, PMID 16847258, PMID 17330950, PMID 17563356, PMID 18407956